Pathway: hydrogen sulfide biosynthesis
Organism: Trichodesmium erythraeum (strain IMS101)

Class: Sulfur metabolism

Sub-pathway: sulfite from sulfate
Step 1 of 3: Sulfate adenylyltransferase, gene sat (Tery_2625), UniProt Q111K4, EC 2.7.7.4
  sulfate + ATP + H(+) = adenosine 5'-phosphosulfate + diphosphate [RHEA:18133]
  Evidence for the pathway: by sequence model
